Organism: Actinobacillus pleuropneumoniae serotype 7 (strain AP76)

Member: 4-hydroxybenzoate octaprenyltransferase, gene ubiA (APP7_0879), UniProt B3H1F9, EC 2.5.1.39
  all-trans-octaprenyl diphosphate + 4-hydroxybenzoate = 4-hydroxy-3-(all-trans-octaprenyl)benzoate + diphosphate [RHEA:27782]
  Cofactors: Mg(2+)
  Location: Cell inner membrane; Multi-pass membrane protein
  Function: Catalyzes the prenylation of para-hydroxybenzoate (PHB) with an all-trans polyprenyl group. Mediates the second step in the final reaction sequence of ubiquinone-8 (UQ-8) biosynthesis, which is the condensation of the polyisoprenoid side chain with PHB, generating the first membrane-bound Q intermediate 3-octaprenyl-4-hydroxybenzoate.
  Evidence for the pathway: by sequence model
Member: 3-octaprenyl-4-hydroxybenzoate carboxy-lyase, gene ubiD (APP7_1493), UniProt B3H2C0, EC 4.1.1.98
  a 4-hydroxy-3-(all-trans-polyprenyl)benzoate + H(+) = a 2-(all-trans-polyprenyl)phenol + CO2 [RHEA:41680]
  Cofactors: prenylated FMN, Mn(2+)
  Location: Cell membrane; Peripheral membrane protein
  Evidence for the pathway: by sequence model
Member: Ubiquinone biosynthesis O-methyltransferase, gene ubiG (APP7_0288), UniProt B3H0C8, EC 2.1.1.222, 2.1.1.64
  a 3-demethylubiquinol + S-adenosyl-L-methionine = a ubiquinol + S-adenosyl-L-homocysteine + H(+) [RHEA:44380]
  a 3-(all-trans-polyprenyl)benzene-1,2-diol + S-adenosyl-L-methionine = a 2-methoxy-6-(all-trans-polyprenyl)phenol + S-adenosyl-L-homocysteine + H(+) [RHEA:31411]
  Evidence for the pathway: by sequence model
Regulator: Probable protein kinase UbiB, gene ubiB (APP7_2071), UniProt B3GZD0, EC 2.7.-.-
  Location: Cell inner membrane; Single-pass membrane protein
  Function: Is probably a protein kinase regulator of UbiI activity which is involved in aerobic coenzyme Q (ubiquinone) biosynthesis.

Pathway: ubiquinone biosynthesis (cofactor biosynthesis) in Actinobacillus pleuropneumoniae serotype 7 (strain AP76).
